LEO1: innate immunity interactions
Curated in InnateDB. Organism: Homo sapiens.

LEO1 interacts with EIF4EBP3 (physical association; EIF4EBP3 dna). chromatin immunoprecipitation assay, epithelial cell, embryonic kidney cell line, PMID 22297294
LEO1 physically interacts with FGG (physical interaction; FGG dna). chromatin immunoprecipitation assays, liver cancer cell, PMID 17911113
LEO1 physically interacts with GAPDH (physical interaction; GAPDH dna). chromatin immunoprecipitation assays, liver cancer cell, PMID 17911113